MNXR204589: reaction in the MetaNetX namespace

Reaction: (6R)-5,10-methylene-5,6,7,8-tetrahydrofolate (MNXM1102150) + (6R)-L-erythro-5,6,7,8-tetrahydrobiopterin (MNXM1364259) + 2 H(+) (MNXM1) = 5-methyltetrahydrofolic acid (MNXM1363962) + (6R)-L-erythro-6,7-dihydrobiopterin (MNXM730235)
Mass and charge balanced.
Compounds:
- (6R)-5,10-methylene-5,6,7,8-tetrahydrofolate (MNXM1102150; chebi:15636), C20H21N7O6, charge -2, SMILES NC1=NC2=C(C(=O)N1)N1CN(C3=CC=C(C(=O)N[C@@H](CCC(=O)[O-])C(=O)[O-])C=C3)C[C@H]1CN2
- (6R)-L-erythro-5,6,7,8-tetrahydrobiopterin (MNXM1364259; chebi:59560), C9H15N5O3, charge 0, SMILES C[C@H](O)[C@H](O)[C@H]1CNC2=C(N1)C(=O)NC(N)=N2
- H(+) (MNXM1; mnx:PROTON), H, charge 1, SMILES [H+]
- 5-methyltetrahydrofolic acid (MNXM1363962; chebi:15641), C20H25N7O6, charge 0, SMILES CN1C2=C(N=C(N)NC2=O)NCC1CNC1=CC=C(C(=O)N[C@@H](CCC(=O)O)C(=O)O)C=C1
- (6R)-L-erythro-6,7-dihydrobiopterin (MNXM730235; chebi:43120), C9H13N5O3, charge 0, SMILES C[C@H](O)[C@H](O)[C@H]1CNC2=NC(N)=NC(=O)C2=N1

The same reaction in each source database:
- VMH DHPR2: 5-Methyltetrahydrofolate + 6,7-dihydrobiopterin => h + 5,6,7,8-tetrahydrobiopterin + 5,10-Methylenetetrahydrofolate
